# PBX4 (PBX homeobox 4)

Organism: Homo sapiens
Source: CollecTRI2
Regulator class: DNA-binding transcription factor
Content: signed links from curated resources and from text mining of abstracts (ExTRI2); counts in brackets are statements of an increase or a decrease

Activated targets (7):
- ZEB1 (zinc finger E-box binding homeobox 1): ExTRI2; PMID 35261789
- VIM (vimentin): ExTRI2; PMID 35261789
- PGK2 (phosphoglycerate kinase 2): ExTRI2; PMID 17875925
- CDH1 (cadherin 1): ExTRI2; PMID 35261789
- SNAI1 (snail family transcriptional repressor 1): ExTRI2; PMID 35261789
- CDH2 (cadherin 2): ExTRI2; PMID 35261789
- VEGFA (vascular endothelial growth factor A): ExTRI2; PMID 35261789

Repressed targets (1):
- FGF8 (fibroblast growth factor 8): SIGNOR (0 up, 6 down); PMID 10026229
